# IL18R1
Organism: Homo sapiens
Protein name: Interleukin-18 receptor 1

Receptors in cell-cell communication lists:
NETO2 (Neuropilin and tolloid-like protein 2): listed by Cellinker (via LIANA)